Pathway: L-serine biosynthesis
Organism: Edwardsiella ictaluri (strain 93-146)

Class: Amino-acid biosynthesis

Sub-pathway: L-serine from 3-phospho-D-glycerate
Step 2 of 3: Phosphoserine aminotransferase, gene serC (NT01EI_2459), UniProt Q9X4H1, EC 2.6.1.52
  O-phospho-L-serine + 2-oxoglutarate = 3-phosphooxypyruvate + L-glutamate [RHEA:14329]
  4-(phosphooxy)-L-threonine + 2-oxoglutarate = (R)-3-hydroxy-2-oxo-4-phosphooxybutanoate + L-glutamate [RHEA:16573]
  Cofactors: pyridoxal 5'-phosphate
  Location: Cytoplasm
  Function: Catalyzes the reversible conversion of 3-phosphohydroxypyruvate to phosphoserine and of 3-hydroxy-2-oxo-4-phosphonooxybutanoate to phosphohydroxythreonine.
